Possible Homo sapiens genes, matched automatically to the figure's text: NOTCH1, HEY1, SOX2
Possible Mus musculus genes, matched automatically to the figure's text: Notch1, Hey1, Sox2, Csl

Caption: The roles of glioma stem cell (GSC) exosomes in glioma. GSC exosomes improve the stemness and tumorigenicity of non-GSC glioma cells by conveying Notch1 protein via the Notch1 signaling pathway (BioRender.com was used to create this figure).
Paper: The Roles of Exosomes as Future Therapeutic Agents and Diagnostic Tools for Glioma. Xiaoben Wu, et al. Front Oncol. 2021;11:733529. PMC8548662, F3
Pathway figure: Roles of Exosomes as Future Therapeutic Agents and Diagnostic Tools for Glioma
